Kabuki syndrome
KEGG disease H00570
Category: Congenital malformation

Kabuki syndrome, or Kabuki make-up syndrome (KABUK), is a multiple malformation/mental retardation syndrome that is inherited in an autosomal dominant manner. Patients often have long palpebral fissures with eversion of the lateral one-third of the lower eyelids and arched and broad eyebrows that resemble the make-up of actors in Kabuki, the traditional Japanese play. Other features include postnatal growth delay during the first year of life, persistent fetal fingertip pads, congenital heart defects, and skeletal anomalies such as the absence of digital triradius c and/or d.

Genes:
* (KABUK1) KMT2D (lysine methyltransferase 2D)
* (KABUK2) KDM6A (lysine demethylase 6A)

Pathways:
* Lysine degradation (hsa00310)

Classification:
* Human diseases in ICD-11 classification > 20 Developmental anomalies > Multiple developmental anomalies or syndromes > LD2F  Syndromes with multiple structural anomalies, without predominant body system involvement

Cross-references:
* ICD-11: LD2F.1Y
* MeSH: C537705
* OMIM: 147920 300867

References:
* Adam MP and Hudgins L. Kabuki syndrome: a review. Clin Genet 67:209-19 (2005) doi:10.1111/j.1399-0004.2004.00348.x
* Wessels MW et al. Kabuki syndrome: a review study of three hundred patients. Clin Dysmorphol 11:95-102 (2002) doi:10.1097/00019605-200204000-00004
* Adam MP et al. Kabuki Syndrome GeneReviews (1993)
* Van Laarhoven PM et al. Kabuki syndrome genes KMT2D and KDM6A: functional analyses demonstrate critical roles in craniofacial, heart and brain development. Hum Mol Genet 24:4443-53 (2015) doi:10.1093/hmg/ddv180
